enabled by esr2b Drer
Organism: Danio rerio
Type: Gene Ontology causal activity model

Activities:
1. activity of esr2b [mutant phenotype: PMID 26133072]
   part of: sex determination [PMID 26133072]

Gene products: esr2b